dihydrocarveol dehydrogenase
Rhea reaction RHEA:32403

Enzyme classification: EC 1.1.1.296, dihydrocarveol dehydrogenase
Equation: (1R,2S,4R)-neodihydrocarveol + NAD(+) = (1R,4R)-dihydrocarvone + NADH + H(+)
Participants:
- (1R,2S,4R)-neodihydrocarveol [(+)-neodihydrocarveol]: CHEBI:152; formula C10H18O, charge 0; SMILES C=C(C)[C@@H]1CC[C@@H](C)[C@@H](O)C1
- NAD(+) [NAD(1−)]: CHEBI:57540; formula C21H26N7O14P2, charge -1; SMILES NC(=O)c1ccc[n+]([C@@H]2O[C@H](COP(=O)([O-])OP(=O)([O-])OC[C@H]3O[C@@H](n4cnc5c(N)ncnc54)[C@H](O)[C@@H]3O)[C@@H](O)[C@H]2O)c1
- (1R,4R)-dihydrocarvone [(+)-dihydrocarvone]: CHEBI:154; formula C10H16O, charge 0; SMILES C=C(C)[C@@H]1CC[C@@H](C)C(=O)C1
- NADH [NADH(2−)]: CHEBI:57945; formula C21H27N7O14P2, charge -2; SMILES NC(=O)C1=CN([C@@H]2O[C@H](COP(=O)([O-])OP(=O)([O-])OC[C@H]3O[C@@H](n4cnc5c(N)ncnc54)[C@H](O)[C@@H]3O)[C@@H](O)[C@H]2O)C=CC1
- H(+) [hydron]: CHEBI:15378; formula H, charge 1; SMILES [H+]
Reaction SMILES (left to right): C=C(C)[C@@H]1CC[C@@H](C)[C@@H](O)C1.NC(=O)C1=CC=C[N+]([C@@H]2O[C@H](COP(=O)([O-])OP(=O)([O-])OC[C@H]3O[C@@H](N4C=NC5=C4N=CN=C5N)[C@H](O)[C@@H]3O)[C@@H](O)[C@H]2O)=C1>>C=C(C)[C@@H]1CC[C@@H](C)C(=O)C1.NC(=O)C1=CN([C@@H]2O[C@H](COP(=O)([O-])OP(=O)([O-])OC[C@H]3O[C@@H](N4C=NC5=C4N=CN=C5N)[C@H](O)[C@@H]3O)[C@@H](O)[C@H]2O)C=CC1.[H+]
Status: approved, chemically balanced.
Cross-references: MetaCyc RXN-9392
Specific form of: dihydrocarveol + NAD(+) = dihydrocarvone + NADH + H(+) (RHEA:32387)

Literature: PMID:10832640
